Organism: Jannaschia sp. (strain CCS1)

Member: Glucose-6-phosphate isomerase, gene pgi (Jann_1971), UniProt Q28QX4, EC 5.3.1.9
  alpha-D-glucose 6-phosphate = beta-D-fructose 6-phosphate [RHEA:11816]
  Location: Cytoplasm
  Function: Catalyzes the reversible isomerization of glucose-6-phosphate to fructose-6-phosphate.
  Evidence for the pathway: by sequence model
Member: Triosephosphate isomerase, gene tpiA (Jann_1733), UniProt Q28RL2, EC 5.3.1.1
  D-glyceraldehyde 3-phosphate = dihydroxyacetone phosphate [RHEA:18585]
  Location: Cytoplasm
  Function: Involved in the gluconeogenesis. Catalyzes stereospecifically the conversion of dihydroxyacetone phosphate (DHAP) to D-glyceraldehyde-3-phosphate (G3P).
  Evidence for the pathway: by sequence model

Pathway: gluconeogenesis (carbohydrate biosynthesis) in Jannaschia sp. (strain CCS1).
